Kinetic measurements of one enzymatic reaction
Escherichia coli: 3'(2'),5'-bisphosphate nucleotidase (EC 3.1.3.7), cysQ (P22255). Source: NADP(H) phosphatase activities of archaeal inositol monophosphatase and eubacterial 3'-phosphoadenosine 5'-phosphate phosphatase (PMID 17616624).
  forward direction; rate law Michaelis-Menten; recombinant; pH 8, 37 °C; kcat/Km(Adenosine 2',5'-bisphosphate) 1.13e+05 ± 3.9e+04 M^-1 s^-1, kcat 13.2 ± 1.4 s^-1, Km(Adenosine 2',5'-bisphosphate) 0.00014 ± 5e-05 M
  forward direction; inhibited by LiCl; IC50(LiCl) 0.00015 M

Reaction: H2O + Adenosine 2',5'-bisphosphate <-> Phosphate + AMP (SABIO-RK)